Caption: Survival pathways in CML progenitors and stem cells. In Bcr-Abl-expressing cell lines and CML progenitors, the binding of SCF to its receptor activates the PI3K pathway resulting in mTOR and Akt activation. In the absence of Bcr-Abl activity, the inhibition of mTOR is sufficient to induce cell death. In stem cells, survival is less dependent on the Bcr-Abl activity and was not affected by the mTOR inhibition. The activation of the c-kit/PI3K pathway is sufficient to sustain cell survival
Paper: PI3K/mTOR pathway inhibitors sensitize chronic myeloid leukemia stem cells to nilotinib and restore the response of progenitors to nilotinib in the presence of stem cell factor. K Airiau, et al. Cell Death Dis. 2013 Oct;4(10):e827. PMC3824646, F6
Pathway figure: Survival pathways in CML progenitors and stem cells
